iECS88_1305: Transport
Organism: Escherichia coli S88
15 reactions and 14 genes.

- L-Leucine [periplasm] + Sodium [periplasm] ⇌ L-Leucine [cytosol] + Sodium [cytosol]. L-leucine transport in via sodium symport, encoded by brnQ [ECS88_0396]. Rhea 29264, 29263; MetaNetX MNXR101056.
- H+ [periplasm] + Octadecenoate (n-C18:1) [periplasm] → H+ [cytosol] + Octadecenoate (n-C18:1) [cytosol]. Octadecenoate transport via proton symport, encoded by vacJ [ECS88_2492]. MetaNetX MNXR102143.
- Glycine betaine [periplasm] + H+ [periplasm] ⇌ Glycine betaine [cytosol] + H+ [cytosol]. Glycine betaine transport via proton symport (periplasm), encoded by proP [ECS88_4612]. MetaNetX MNXR100315.
- H+ [periplasm] + Hexadecanoate (n-C16:0) [periplasm] → H+ [cytosol] + Hexadecanoate (n-C16:0) [cytosol]. Hexadecanoate transport via proton symport, encoded by fadL [ECS88_2491]. MetaNetX MNXR100583.
- 1-deoxy-D-xylulose [extracellular space] ⇌ 1-deoxy-D-xylulose [periplasm]. 1-deoxy-d-xyluose transport, encoded by phoE [ECS88_0276] or ompN [ECS88_1492] or ompC [ECS88_2364]. Rhea 28449, 28448; MetaNetX MNXR97833.
- Chitobiose [periplasm] + Phosphoenolpyruvate [cytosol] → Chitobiose-6-phosphate [cytosol] + Pyruvate [cytosol]. Chitobiose transport via PTS, encoded by chbA [ECS88_1788] and chbB [ECS88_1790] and chbC [ECS88_1789] and ptsH [ECS88_2605] and ptsI [ECS88_2606]. MetaNetX MNXR96715. Closed in the default model.
- N Ribosylnicotinamide [periplasm] → N Ribosylnicotinamide [cytosol]. Nicotinamide riboside transport, encoded by pnuC [ECS88_0767]. Rhea 33166, 33165; MetaNetX MNXR104059.
- H+ [periplasm] + Octadecanoate (n-C18:0) [periplasm] → H+ [cytosol] + Octadecanoate (n-C18:0) [cytosol]. Octadecanoate transport via proton symport, encoded by vacJ [ECS88_2492]. MetaNetX MNXR102142.
- L-gulonate [extracellular space] ⇌ L-gulonate [periplasm]. L-gulonate transport, encoded by phoE [ECS88_0276] or ompN [ECS88_1492] or ompC [ECS88_2364]. MetaNetX MNXR100474.
- H+ [periplasm] + Tetradecanoate (n-C14:0) [periplasm] → H+ [cytosol] + Tetradecanoate (n-C14:0) [cytosol]. Tetradecanoate transport via proton symport, encoded by yfdC [ECS88_2494]. MetaNetX MNXR104971.
- Dodecanoate (n-C12:0) [periplasm] + H+ [periplasm] → Dodecanoate (n-C12:0) [cytosol] + H+ [cytosol]. Dodecanoate transport via proton symport, encoded by yfdC [ECS88_2494]. MetaNetX MNXR97210.
- H+ [periplasm] + Myo-Inositol [periplasm] → H+ [cytosol] + Myo-Inositol [cytosol]. Myo-inositol transport, no gene assigned. MetaNetX MNXR100841.
- H+ [extracellular space] + Myo-Inositol [extracellular space] ⇌ H+ [cytosol] + Myo-Inositol [cytosol]. Inositol transport in via proton symport, no gene assigned. MetaNetX MNXR100841.
- Tricarballylate [extracellular space] → Tricarballylate [periplasm]. Tricarballylate transport into periplasm, no gene assigned. MetaNetX MNXR104738.
- 4-Hydroxy-L-threonine [extracellular space] ⇌ 4-Hydroxy-L-threonine [periplasm]. 4-hydroxy-L-threonine transport, encoded by phoE [ECS88_0276] or ompN [ECS88_1492] or ompC [ECS88_2364]. MetaNetX MNXR95025.